DDO (Homo sapiens): relations recorded in KEGG
Pathway Commons derived these pairs by rule from the database's reactions. Any PMIDs belong to those reactions, and may not test the pair.

DDO catalyses a step that follows the step catalysed by GOT2.
DDO catalyses a step that precedes the step catalysed by ADA; ALDH1A1; AMT; AOC2; AOC3; AOX1; ASPG; BCAT2; CTPS1; CYP1A2; DAO; DLD; FTCD; GLDC; GMPS; GOT2; GPX6; HAL; HMBS; IL4I1; LDHAL6A; MAOA; MAOB; MDH1; ME2.
DDO catalyses a step that precedes the step catalysed by ME3; NADSYN1; NOS3; PC; PCK2; PIPOX; PNPO; PPOX; PRDX6; SARDH; SHMT1; TAT; TPO; UPB1; XDH.